Pathway figure: Strategies for the enrichment of lysosomes and lysosomal proteins
Paper: Proteomics Insights Into Lysosome Biogenesis and Maturation. Katharina Hirn, et al. Proteomics. 2025 Oct 15;25(21-22). PMC12645810, F2
Text mining of the figure suggests these Homo sapiens genes: BCR, NLRP3, PGRMC1, CCL26, LSAMP, LAMP3, SCFV, DNAH8, TMEM192

Caption: Strategies for the enrichment of lysosomes and lysosomal proteins. (A) Cells or tissue are homogenized and lysosomes are enriched based on their sedimentation coefficient in ultracentrifugation experiments. Further selectivity can be achieved by density gradients using specific matrices. (B) Superparamagnetic iron oxide nanoparticles (SPIONs) reach the lysosomes of cells grown in culture through endocytosis. Using a strong magnetic field, intact SPIONs‐containing lysosomes can be enriched. (C) Immunoprecipitation of intact lysosomes is performed using immobilized antibodies against tagged or endogenous lysosomal membrane proteins. (D) Lysosomal hydrolases are modified in the Golgi apparatus with a mannose‐6‐phosphate (M6P) tag for their subsequent delivery to lysosomes through trafficking vesicles or the secretory pathway. Using immobilized metal ion affinity chromatography (IMAC), immobilized M6P receptor fragments (sCI‐MPR), or single‐chain antibodies (scFv), M6P‐tagged proteins can be enriched. Treatment with NH4Cl triggers the secretion of M6P‐containing hydrolases from the Golgi. (E) For proximity biotinylation of interacting proteins, lysosomal membrane proteins are tagged with either BirA*, TurboID, or APEX. Upon the addition of biotin or biotin‐phenol/H2O2, respectively, proximal proteins are biotinylated and can be enriched using avidin. (F) The cross‐linking of enriched lysosomes results in the formation of covalent bonds between interacting proteins whose amino acid side chains are located within a certain distance, enabling the identification of protein‐protein interactions
